A biochemical reaction

Equation
Pentahydroxyflavanone + 2-Oxoglutarate + Oxygen <=> Tricetin + Succinate + CO2 + H2O

Compounds
- H2O (C00001, H2O)
- Oxygen (C00007, O2)
- CO2 (C00011, CO2)
- 2-Oxoglutarate (C00026, C5H6O5)
- Succinate (C00042, C4H6O4)
- Pentahydroxyflavanone (C05911, C15H12O7)
- Tricetin (C10192, C15H10O7)

Substrate-product pairs
- Pentahydroxyflavanone / Tricetin (RC00717)

Pathways
- Flavonoid biosynthesis (map00941)

The reaction described above: flavanone,2-oxoglutarate:oxygen oxidoreductase (dehydrating)
KEGG reaction R06551

Enzymes
- flavone synthase I (EC 1.14.20.5)

Orthologs
- flavone synthase I (FNSI, K13077)

Comment
- flavone synthase I
